Pathway figure: Protocadherin 19 Clustering Epilepsy and Neurosteroids: Opportunities for Intervention
Paper: Protocadherin 19 Clustering Epilepsy and Neurosteroids: Opportunities for Intervention. Rebekah de Nys, et al. Int J Mol Sci. 2021 Sep;22(18):9769. PMC8469663, F1

Caption: Simplified steroid synthesis pathway. Steroids discussed in this review are highlighted as generally having either excitatory (red) or inhibitory (green) effects on GABAA R. For specific references to (a–f) panels, please see the main text. Figure modified from [].
